mitochondrial tRNA modification (GO:0070900 ) glutamic acid (glutamate) and glutamine
Organism: Schizosaccharomyces pombe, Schizosaccharomyces pombe 972h-
Type: Gene Ontology causal activity model

Activities:
1. ATP:3'-cytidine-cytidine-tRNA adenylyltransferase activity, enabled by cca2 [biological aspect of ancestor, direct assay: GO_REF:0000033, PMID 30528393]
   occurs in: mitochondrial matrix [GO_REF:0000111]
   part of: mitochondrial tRNA 3'-end processing [GO_REF:0000033, PMID 30528393]
   is constitutively upstream of step 4 (slm3 tRNA-uridine 2-sulfurtransferase activity) [biological aspect of ancestor, direct assay: GO_REF:0000033, PMID 30528393]; step 8 (tit1 tRNA dimethylallyltransferase activity) [biological aspect of ancestor, direct assay: GO_REF:0000033, PMID 30528393]
   provides input for step 4 (slm3 tRNA-uridine 2-sulfurtransferase activity) [biological aspect of ancestor, direct assay: GO_REF:0000033, PMID 30528393]

2. GTPase activity, enabled by mss1 [evidence: GO_REF:0000002]
   occurs in: mitochondrial matrix [GO_REF:0000111]
   part of: mitochondrial tRNA wobble uridine modification [GO_REF:0000024]
   directly positively regulates (+) step 5 (ips1 tRNA 5-taurinomethyluridine synthase activity)

3. cysteine desulfurase activity, enabled by nfs1 [biological aspect of ancestor, sequence orthology: GO_REF:0000024, GO_REF:0000033]
   occurs in: mitochondrial matrix [GO_REF:0000024]
   part of: mitochondrial tRNA wobble position uridine thiolation [GO_REF:0000111]
   provides input for step 4 (slm3 tRNA-uridine 2-sulfurtransferase activity) [biological aspect of ancestor, sequence orthology: GO_REF:0000024, GO_REF:0000033]

4. tRNA-uridine 2-sulfurtransferase activity, enabled by slm3 [sequence orthology: GO_REF:0000051]
   occurs in: mitochondrial matrix [GO_REF:0000111]
   part of: mitochondrial tRNA wobble position uridine thiolation [GO_REF:0000024]
   provides input for step 5 (ips1 tRNA 5-taurinomethyluridine synthase activity) [sequence orthology: GO_REF:0000051]

5. tRNA 5-taurinomethyluridine synthase activity, enabled by ips1 [sequence orthology: GO_REF:0000024]
   occurs in: mitochondrial matrix [GO_REF:0000036]
   part of: mitochondrial tRNA wobble uridine modification [GO_REF:0000033]
   is constitutively upstream of ACA codon-amino acid adaptor activity; step 9 (mse1 glutamate-tRNA ligase activity) [sequence orthology: GO_REF:0000024]

6. isopentenyl-diphosphate delta-isomerase activity, enabled by idi1 [biological aspect of ancestor, direct assay: GO_REF:0000033, PMID 7744766]
   occurs in: cytosol [PMID 16823372]
   output: prenyl diphosphate(3-) (located in cytosol) [GO_REF:0000033, PMID 7744766]
   part of: dimethylallyl diphosphate biosynthetic process [GO_REF:0000111]

7. transmembrane transporter activity, enabled by protein
   prenyl diphosphate(3-) (located in cytosol) => prenyl diphosphate(3-) (located in mitochondrial matrix)

8. tRNA dimethylallyltransferase activity, enabled by tit1 [biological aspect of ancestor: GO_REF:0000033]
   input: prenyl diphosphate(3-) (located in mitochondrial matrix) [GO_REF:0000033]
   occurs in: mitochondrial matrix [GO_REF:0000111]
   part of: tRNA modification [GO_REF:0000033]
   is constitutively upstream of step 9 (mse1 glutamate-tRNA ligase activity) [biological aspect of ancestor: GO_REF:0000033]

9. glutamate-tRNA ligase activity, enabled by mse1 [biological aspect of ancestor: GO_REF:0000033]
   input: L-glutamate(1-) (located in mitochondrial matrix) [GO_REF:0000033]; SPMITTRNAGLU.01
   occurs in: mitochondrial matrix [GO_REF:0000111]
   part of: tRNA aminoacylation for protein translation [GO_REF:0000033]
   provides input for step 11 (tuf1 protein-macromolecule adaptor activity) [biological aspect of ancestor: GO_REF:0000033]; step 10 (glutamyl-tRNA(Gln) amidotransferase complex glutaminyl-tRNA synthase (glutamine-hydrolyzing) activity) [biological aspect of ancestor: GO_REF:0000033]

10. glutaminyl-tRNA synthase (glutamine-hydrolyzing) activity, enabled by glutamyl-tRNA(Gln) amidotransferase complex (made of gta1, gta2, gta3) [author statement without traceable support: GO_REF:0000051]
   input: L-glutamine zwitterion (located in mitochondrial matrix) [GO_REF:0000051]; SPMITTRNAGLN.01
   occurs in: mitochondrial matrix [GO_REF:0000051]
   part of: tRNA aminoacylation for protein translation
   provides input for step 11 (tuf1 protein-macromolecule adaptor activity) [author statement without traceable support: GO_REF:0000051]

11. protein-macromolecule adaptor activity, enabled by tuf1 [author statement supported by traceable reference: PMID 28132884]
   input: alpha-aminoacyl-tRNA; mitochondrial small ribosomal subunit
   occurs in: mitochondrial matrix [GO_REF:0000024]
   part of: mitochondrial translational elongation [GO_REF:0000033, PMID 15695360]

Gene products: SPMITTRNAGLN.01, SPMITTRNAGLU.01, cca2, gta1, gta2, gta3, idi1, ips1, mse1, mss1, nfs1, slm3, tit1, tuf1